EC 2.5.1.90: all-trans-octaprenyl-diphosphate synthase (BRENDA) (part 1 of 2)
Reaction: (2E,6E)-farnesyl diphosphate + 5 isopentenyl diphosphate = 5 diphosphate + all-trans-octaprenyl diphosphate
Class: Transferases > Transferring alkyl or aryl groups, other than methyl groups > Transferring alkyl or aryl groups, other than methyl groups (only sub-subclass identified to date)
Synonyms: cel, IspB, octaprenyl diphosphate synthase, octaprenyl pyrophosphate synthase, OPPs
BRENDA pathways: ubiquinone biosynthesis
KEGG pathways: Biosynthesis of secondary metabolites; Terpenoid backbone biosynthesis
MetaCyc pathways: octaprenyl diphosphate biosynthesis

Protein in Escherichia coli: studied in [Asai 1994, Lu 2009, Pan 2002, Inokoshi 2016]; ispB (P0AD57) [Choi 2009, Chang 2012, Li 2013, Han 2015, Teng 2016]; ispB (P0AD57) (ispB (P0AD57): K12 strain SF5) [Takahashi 2018]
Reaction and mechanism in Escherichia coli: (2E,6E)-farnesyl diphosphate + 5 isopentenyl diphosphate = 5 diphosphate + all-trans-octaprenyl diphosphate (sequential mechanism) [Lu 2009]
Natural substrates and products in Escherichia coli: (2E,6E)-farnesyl diphosphate + 5 isopentenyl diphosphate -> 5 diphosphate + all-trans-octaprenyl diphosphate (the enzyme catalyzes the successive condensation of farnesyl diphosphate with five isopentenyl pyrophosphate molecules to form trans-C40-octaprenyl diphosphate) [Li 2013]; (2E,6E)-farnesyl diphosphate + 5 isopentenyl diphosphate -> 5 diphosphate + all-trans-octaprenyl diphosphate [Han 2015, Teng 2016, Takahashi 2018, Inokoshi 2016]
Substrates and products in Escherichia coli: (2E,6E)-farnesyl diphosphate + 5 isopentenyl diphosphate -> 5 diphosphate + all-trans-octaprenyl diphosphate [Asai 1994, Choi 2009, Lu 2009, Chang 2012, Li 2013]; (2E,6E)-farnesyl diphosphate + 3-bromo-3-butenyl diphosphate -> diphosphate + ? (isopentenyl diphosphate analogue, showing a significantly reduced activity. Only two 3-bromo-3-butenyl diphosphate condensation reactions occurr in 24 h and the reaction products do not reach C40 and C55. Use results in trapping of farnesol in the reaction from radioloabeled farnesyl diphosphate under basic conditions, consistent with a sequential mechanism) [Lu 2009]; (2E,6E)-farnesyl diphosphate + 5 isopentenyl diphosphate -> 5 diphosphate + all-trans-octaprenyl diphosphate (product: 80% all-trans-octaprenyl diphosphate, 20% nonaprenyl diphosphate in presence of 0.01 mM enzyme, 0.0001 mM farnesyl diphosphate, 0.001 mM isopentenyl diphosphate. Variation of concentrations and conditions allows for synthesis of products with chain length C20 to C60) [Pan 2002]; at the bottom of the active-site tunnel, residues M123 and M135 act in concert to form a wall which determines the final chain length, substrate binding and enzyme-ligand structure analysis, overview [Han 2015]; (2E,6E)-8-O-(N-methyl-2-aminobenzoyl)-3,7-dimethyl-2,6-octandien-1-diphosphate + 5 isopentenyl diphosphate -> ? [Teng 2016]; (2E,6E)-farnesyl diphosphate + 5 isopentenyl diphosphate -> 5 diphosphate + all-trans-octaprenyl diphosphate ((2E,6E)-farnesyl diphosphate is the most effective substrate) [Takahashi 2018]; dimethylallyl diphosphate + isopentenyl diphosphate -> diphosphate + octaprenyl diphosphate + nonaprenyl diphosphate (0.7% activity compared to (2E,6E)-farnesyl diphosphate) [Takahashi 2018]; geranyl diphosphate + isopentenyl diphosphate -> ? (5.3% activity compared to (2E,6E)-farnesyl diphosphate) [Takahashi 2018]; geranylgeranyl diphosphate + isopentenyl diphosphate -> ? (53.4% activity compared to (2E,6E)-farnesyl diphosphate) [Takahashi 2018]
Metals and ions in Escherichia coli: Mg2+ (required) [Han 2015]; Mg2+ (2 mM used in assay conditions) [Teng 2016]; Mg2+ (1 mM used in assay conditions) [Takahashi 2018]; Mg2+ (0.5 mM used in assay conditions) [Inokoshi 2016]
Activators (+) in Escherichia coli: Triton X-100 (presence can accelerate the steady-state rate by 3fold) [Pan 2002]
Inhibitors (-) in Escherichia coli: EDTA [Han 2015]; zoledronate [Teng 2016]; spirohexaline [Inokoshi 2016]; viridicatumtoxin [Inokoshi 2016]
IC50 in Escherichia coli: 0.00022 mM for zoledronate (at pH 7.5, temperature not specified in the publication) [Teng 2016]; 0.0164 mM for viridicatumtoxin (at pH 7.5 and 37°C) [Inokoshi 2016]; 0.0646 mM for spirohexaline (at pH 7.5 and 37°C) [Inokoshi 2016]
KM in Escherichia coli: 0.0008 mM for (2E,6E)-farnesyl diphosphate (mutant K225L, pH 7.5, 25°C) [Chang 2012]; 0.0008 mM for (2E,6E)-farnesyl diphosphate (mutant Q208A, pH 7.5, 25°C) [Chang 2012]; 0.001 mM for (2E,6E)-farnesyl diphosphate (mutant K45A, pH 7.5, 25°C) [Chang 2012]; 0.0012 mM for (2E,6E)-farnesyl diphosphate (mutant T171V, pH 7.5, 25°C) [Chang 2012]; 0.0015 mM for (2E,6E)-farnesyl diphosphate (wild-type, pH 7.5, 25°C) [Chang 2012]; 0.0015 mM for (2E,6E)-farnesyl diphosphate (mutant D215A, pH 7.5, 25°C) [Chang 2012]; 0.0017 mM for (2E,6E)-farnesyl diphosphate (mutant D211A, pH 7.5, 25°C) [Chang 2012]; 0.0018 mM for (2E,6E)-farnesyl diphosphate (mutant K235L, pH 7.5, 25°C) [Chang 2012]; 0.0024 mM for isopentenyl diphosphate (mutant Q208A, pH 7.5, 25°C) [Chang 2012]; 0.0028 mM for (2E,6E)-farnesyl diphosphate (mutant R94A, pH 7.5, 25°C) [Chang 2012]; 0.0031 mM for (2E,6E)-farnesyl diphosphate (mutant D212A, pH 7.5, 25°C) [Chang 2012]; 0.0032 mM for (2E,6E)-farnesyl diphosphate (mutant K170L, pH 7.5, 25°C) [Chang 2012]; 0.0037 mM for isopentenyl diphosphate (mutant R93A, pH 7.5, 25°C) [Chang 2012]; 0.0038 mM for (2E,6E)-farnesyl diphosphate (mutant D88A, pH 7.5, 25°C) [Chang 2012]; 0.004 mM for isopentenyl diphosphate (wild-type, pH 7.5, 25°C) [Chang 2012]; 0.0045 mM for isopentenyl diphosphate (mutant T171V, pH 7.5, 25°C) [Chang 2012]; 0.0049 mM for isopentenyl diphosphate (mutant K170L, pH 7.5, 25°C) [Chang 2012]; 0.0052 mM for (2E,6E)-farnesyl diphosphate (mutant R93A, pH 7.5, 25°C) [Chang 2012]; 0.0085 mM for isopentenyl diphosphate (mutant D88A, pH 7.5, 25°C) [Chang 2012]; 0.0092 mM for (2E,6E)-farnesyl diphosphate (mutant D84A, pH 7.5, 25°C) [Chang 2012]; 0.0093 mM for isopentenyl diphosphate (mutant D84A, pH 7.5, 25°C) [Chang 2012]; 0.0113 mM for isopentenyl diphosphate (mutant K225L, pH 7.5, 25°C) [Chang 2012]; 0.0182 mM for isopentenyl diphosphate (mutant D215A, pH 7.5, 25°C) [Chang 2012]; 0.0233 mM for isopentenyl diphosphate (mutant D212A, pH 7.5, 25°C) [Chang 2012]; 0.024 mM for (2E,6E)-farnesyl diphosphate (mutant D85A, pH 7.5, 25°C) [Chang 2012]; 0.0242 mM for (2E,6E)-farnesyl diphosphate (mutant H77A, pH 7.5, 25°C) [Chang 2012]; 0.0246 mM for (2E,6E)-farnesyl diphosphate (mutant R48A, pH 7.5, 25°C) [Chang 2012]; 0.0271 mM for isopentenyl diphosphate (mutant D211A, pH 7.5, 25°C) [Chang 2012]; 0.029 mM for isopentenyl diphosphate (mutant D85A, pH 7.5, 25°C) [Chang 2012]; 0.0335 mM for isopentenyl diphosphate (mutant K45A, pH 7.5, 25°C) [Chang 2012]
KM in Escherichia coli: 0.0539 mM for isopentenyl diphosphate (mutant R94A, pH 7.5, 25°C) [Chang 2012]; 0.0639 mM for isopentenyl diphosphate (mutant R48A, pH 7.5, 25°C) [Chang 2012]; 0.0745 mM for isopentenyl diphosphate (mutant K235L, pH 7.5, 25°C) [Chang 2012]; 0.102 mM for isopentenyl diphosphate (mutant H77A, pH 7.5, 25°C) [Chang 2012]; 0.0008 mM for (2E,6E)-8-O-(N-methyl-2-aminobenzoyl)-3,7-dimethyl-2,6-octandien-1-diphosphate (at pH 7.5, temperature not specified in the publication) [Teng 2016]; 0.0015 mM for (2E,6E)-farnesyl diphosphate (at pH 7.5, temperature not specified in the publication) [Teng 2016]; 0.004 mM for isopentenyl diphosphate (with (2R,6E)-farnesyl diphosphate as cosubstrate, at pH 7.5, temperature not specified in the publication) [Teng 2016]; 0.0069 mM for isopentenyl diphosphate (with (2E,6E)-8-O-(N-methyl-2-aminobenzoyl)-3,7-dimethyl-2,6-octandien-1-diphosphate as cosubstrate, at pH 7.5, temperature not specified in the publication) [Teng 2016]; 0.0007 mM for dimethylallyl diphosphate (at pH 7.5 and 30°C) [Takahashi 2018]; 0.34 mM for isopentenyl diphosphate (with dimethylallyl diphosphate as cosubstrate, at pH 7.5 and 30°C) [Takahashi 2018]
kcat in Escherichia coli: 0.000084 s-1 for (2E,6E)-farnesyl diphosphate (mutant R94A, pH 7.5, 25°C) [Chang 2012]; 0.00011 s-1 for (2E,6E)-farnesyl diphosphate (mutant D88A, pH 7.5, 25°C) [Chang 2012]; 0.00012 s-1 for (2E,6E)-farnesyl diphosphate (mutant D84A, pH 7.5, 25°C) [Chang 2012]; 0.00012 s-1 for (2E,6E)-farnesyl diphosphate (mutant R93A, pH 7.5, 25°C) [Chang 2012]; 0.00032 s-1 for (2E,6E)-farnesyl diphosphate (mutant D85A, pH 7.5, 25°C) [Chang 2012]; 0.00033 s-1 for (2E,6E)-farnesyl diphosphate (mutant K170L, pH 7.5, 25°C) [Chang 2012]; 0.0011 s-1 for (2E,6E)-farnesyl diphosphate (mutant R48A, pH 7.5, 25°C) [Chang 2012]; 0.0018 s-1 for (2E,6E)-farnesyl diphosphate (mutant D212A, pH 7.5, 25°C) [Chang 2012]; 0.0019 s-1 for (2E,6E)-farnesyl diphosphate (mutant K235L, pH 7.5, 25°C) [Chang 2012]; 0.0036 s-1 for (2E,6E)-farnesyl diphosphate (mutant K45A, pH 7.5, 25°C) [Chang 2012]; 0.0043 s-1 for (2E,6E)-farnesyl diphosphate (mutant T171V, pH 7.5, 25°C) [Chang 2012]; 0.0075 s-1 for (2E,6E)-farnesyl diphosphate (mutant D211A, pH 7.5, 25°C) [Chang 2012]; 0.0087 s-1 for (2E,6E)-farnesyl diphosphate (mutant D215A, pH 7.5, 25°C) [Chang 2012]; 0.0091 s-1 for (2E,6E)-farnesyl diphosphate (mutant K225L, pH 7.5, 25°C) [Chang 2012]; 0.0096 s-1 for (2E,6E)-farnesyl diphosphate (mutant Q208A, pH 7.5, 25°C) [Chang 2012]; 0.019 s-1 for (2E,6E)-farnesyl diphosphate (mutant H77A, pH 7.5, 25°C) [Chang 2012]; 2 s-1 for (2E,6E)-farnesyl diphosphate (wild-type, pH 7.5, 25°C) [Chang 2012]; 0.055 s-1 for (2E,6E)-8-O-(N-methyl-2-aminobenzoyl)-3,7-dimethyl-2,6-octandien-1-diphosphate (at pH 7.5, temperature not specified in the publication) [Teng 2016]; 0.06 s-1 for (2E,6E)-farnesyl diphosphate (at pH 7.5, temperature not specified in the publication) [Teng 2016]
Specific activity in Escherichia coli: 430 µmol/min/mg (with dimethylallyl diphosphate as substrate, at pH 7.5 and 30°C) [Takahashi 2018]; 3100 µmol/min/mg (with geranyl diphosphate as substrate, at pH 7.5 and 30°C) [Takahashi 2018]; 31000 µmol/min/mg (with geranylgeranyl diphosphate as substrate, at pH 7.5 and 30°C) [Takahashi 2018]; 58000 µmol/min/mg (with (2E,6E)-farnesyl diphosphate as substrate, at pH 7.5 and 30°C) [Takahashi 2018]
Function in Escherichia coli: malfunction (it is impossible to obtain an ispB deletion mutant unless the ispB gene or its homolog is supplied on a plasmid. The ispB gene is essential for the normal growth of Escherichia coli) [Okada 1997]; physiological function (octaprenyl diphosphate synthase is responsible for the synthesis of the side chain of isoprenoid quinones) [Okada 1997]; evolution (the enzyme belongs to the E-type prenyltransferase family) [Li 2013]; enzyme structure modelling using the structure of Rhodobacter capsulatus decaprenyl diphosphate synthase, PDB ID 3mzv, as a template model [Li 2013]; physiological function (the enzyme is essential for the biosynthesis of bacterial ubiquinone or menaquinone side chains, which play an important role in the electron-transport system) [Li 2013]; evolution (octaprenyl diphosphate synthase, OPP, belongs to the trans-prenyltransferase class of protein) [Han 2015]; enzyme homology modeling, overview. (2E,6E)-Farnesyl diphosphate is bound to the first DDXXD motif, and isopentenyl diphosphate is bound to several cationic residues (e.g. Arg, Lys, and His) via diphosphate, but not to the second DDXXD motif. The enzyme contains an elongated tunnel-shaped crevice as the active site to accommodate its reactants and product [Han 2015]; physiological function (the enzyme catalyzes consecutive condensation reactions of one allylic substrate farnesyl diphosphate and five homoallylic substrate isopentenyl diphosphate molecules to form a C40 long-chain product octaprenyl diphosphate, which serves as a side chain of ubiquinone and menaquinone) [Han 2015]
Variants in Escherichia coli: for biotechnological production of coenzyme Q10 in recombinant Escherichia coli, three genetic manipulations are performed: heterologous expression of decaprenyl diphosphate synthase (Dps) from Agrobacterium tumefaciens, deletion of endogenous octaprenyl diphosphate synthase (IspB), and overexpression of 1-deoxy-D-xylulose synthase (Dxs). Expression of the dps gene and deletion of the ispB gene in Escherichia coli BL21(DE3)DELTAispB/pAP1 allows production of CoQ10 only. Coexpression of the dxs gene increases the specific content of CoQ10 [Choi 2009]; D211A (0.37% of wild-type activity) [Chang 2012]; D212A (0.091% of wild-type activity) [Chang 2012]; D215A (0.43% of wild-type activity) [Chang 2012]; D84A (0.006% of wild-type activity) [Chang 2012]; D85A (0.016% of wild-type activity) [Chang 2012]; D88A (0.0057% of wild-type activity) [Chang 2012]; H77A (0.95% of wild-type activity) [Chang 2012]; K170L (0.017% of wild-type activity) [Chang 2012]; K225L (0.45% of wild-type activity) [Chang 2012]; K235L (0.096% of wild-type activity) [Chang 2012]; K45A (0.18% of wild-type activity) [Chang 2012]; residue D85 is the most important residue in the first DDXXD motif for both farnesyl diphosphate and isopentenyl diphosphate binding through an H-bond network involving R93 and R94, respectively, whereas R94, K45, R48, and H77 are responsible for isopentenyl binding by providing H-bonds and ionic interactions. K170 and T171 may stabilize the farnesyl carbocation intermediate to facilitate the reaction, whereas R93 and K225 may stabilize the catalytic base for HR proton abstraction after isopentenyl diphosphate condensation. K225 and K235 in a flexible loop may interact with farnesyl diphosphate when the enzyme becomes a closed conformation, which is therefore crucial for catalysis. Q208 is near the hydrophobic part of isopentenyl diphosphate and is important for isopentenyl diphosphate binding and catalysis [Chang 2012]; Q208A (0.048% of wild-type activity) [Chang 2012]; R48A (0.057% of wild-type activity) [Chang 2012]; R93A (0.0058% of wild-type activity) [Chang 2012]; R94A (0.0042% of wild-type activity) [Chang 2012]; T171V (0.22% of wild-type activity) [Chang 2012]
Subunits in Escherichia coli: structure comparisons [Han 2015]; x * 37000, SDS-PAGE [Takahashi 2018]
pH optimum in Escherichia coli: 7.5 (assay at) [Han 2015]
Temperature optimum in Escherichia coli: 25 °C (assay at) [Han 2015]
Crystal structure in Escherichia coli: purified recombinant enzyme, crystallization method screening, sitting drop vapour diffusion method, mixing of 0.002 ml of 3 mg/ml protein in 25 mM Tris-HCl, 150 mM NaCl, pH 7.5, with 0.002 ml of crystallization solution containing 0.3 M magnesium chloride hexahydrate, 0.1 M Tris-HCl, pH 8.5, 24% w/v PEG 3350, 3-4 days, X-ray diffraction structure determination and analysis at 2.2 A resolution, molecular replacement, the crystal contains one homodimer per asymmetric unit, structure modelling [Li 2013]; purified recombinant His-tagged enzyme in apo-form and in complexes with isopentenyl diphosphate and a farnesyl diphosphate thio-analogue, FsPP, sitting drop vapor diffusion method, mixing of 0.002 ml of 3 mg/ml protein in 25 mM Tris-HCl, pH 7.5, and 150 mM NaCl, with 0.002 ml of reservoir solution containing 0.3 M magnesium chloride, 0.1 M Tris-HCl, pH 8.5, and 24% w/v PEG 3350, and equilibration against 0.3 ml of reservori solution, 22°C, 3-4 days, X-ray diffraction structure determination and analysis at resolutions of 2.2-2.6 A [Han 2015]
Cloning in Escherichia coli: recombinant expression of His-tagged enzyme in Escherichia coli strain BL21trxB (DE3) from vector pET46 Ek/LIC [Li 2013]; amino acid sequence comparison, recombinant cloning into vector pET46 Ek/LIC and expression of His-tagged enzyme in Escherichia coli strain BL21trxB (DE3) [Han 2015]; hexahistidine-tagged octaprenyl diphosphate synthase [Takahashi 2018]; expressed in Escherichia coli BL21(DE3) cells [Inokoshi 2016]
Purification in Escherichia coli: partial [Asai 1994]; recombinant His-tagged enzyme from Escherichia coli strain BL21trxB (DE3) by nickel affinity and anion exchange chromatography, dialysis, and ultrafiltration [Li 2013]; recombinant His-tagged enzyme from Escherichia coli strain BL21trxB (DE3) by nickel affinity and anion exchange chromatography, followed by dialysis [Han 2015]; Ni-NTA column chromatography [Teng 2016]; hexahistidine-tagged octaprenyl diphosphate synthase [Takahashi 2018]; Ni-NTA agarose column chromatography [Takahashi 2018]
Names used in Escherichia coli: cel [Asai 1994]; IspB (gen name) [Asai 1994]; octaprenyl diphosphate synthase [Asai 1994, Takahashi 2018]; IspB [Choi 2009, Takahashi 2018]; OPPs [Lu 2009, Teng 2016]; octaprenyl pyrophosphate synthase [Li 2013, Han 2015, Inokoshi 2016]; Opp [Li 2013, Han 2015]; C40-OPP [Han 2015]; long-chain trans-prenyltransferase [Han 2015]; long-chain C40 octaprenyl diphosphate synthase [Teng 2016]; trans-prenyltransferase [Teng 2016]; OPP synthase [Inokoshi 2016]

Protein in Thermotoga maritima: TM_1535 (Q9X1M1) [Guo 2004a, Guo 2004b, Kuo 2002b]; studied in [Kuo 2002a]
Reaction and mechanism in Thermotoga maritima: (2E,6E)-farnesyl diphosphate + 5 isopentenyl diphosphate = 5 diphosphate + all-trans-octaprenyl diphosphate (isopentenyl diphosphate condensation rather than product release is rate limiting) [Kuo 2002a]
Natural substrates and products in Thermotoga maritima: (2E,6E)-farnesyl diphosphate + 5 isopentenyl diphosphate -> 5 diphosphate + all-trans-octaprenyl diphosphate (the polymer all-trans C40-octaprenyl pyrophosphate forms the side chain of ubiquinone that is involved in electron transport system to produce ATP) [Kuo 2002b]
Substrates and products in Thermotoga maritima: (2E,6E)-farnesyl diphosphate + 5 isopentenyl diphosphate -> 5 diphosphate + all-trans-octaprenyl diphosphate [Guo 2004a, Guo 2004b]; (2E,6E)-farnesyl diphosphate + 5 isopentenyl diphosphate -> 5 diphosphate + all-trans-octaprenyl diphosphate (product: the product of chain elongation is C40 and the rate of its conversion to C45 is negligible. Under single-turnover condition with 0.01 mM enzyme-farnesyl diphosphate complex and 0.001 mM isopentenyl diphosphate, only the C20 is formed) [Kuo 2002a]; the isopentenyl diphosphate condensation represents the rate-limiting step of the reaction [Kuo 2002a]; (2E,6E)-farnesyl diphosphate + 5 isopentenyl diphosphate -> 5 diphosphate + all-trans-octaprenyl diphosphate (the product of chain elongation catalyzed by the Thermotoga maritima enzyme is C40 and the rate of its conversion to C45 is negligible. Under single-turnover condition with 0.01 mM octaprenyl pyrophosphate synthase/farnesyl pyrophosphate complex and 0.001 mM isopentenyl pyrophosphate, only the C20 is formed) [Kuo 2002b]
KM in Thermotoga maritima: 0.0015 mM for (2E,6E)-farnesyl diphosphate (pH 7.5, 25°C) [Kuo 2002a, Kuo 2002b]; 0.002 mM for isopentenyl diphosphate (pH 7.5, 25°C) [Kuo 2002a, Kuo 2002b]
kcat in Thermotoga maritima: 0.00000023 s-1 for (2E,6E)-farnesyl diphosphate (mutant A76Y/S77F, pH 7.5, 25°C) [Guo 2004a]; 0.00000029 s-1 for (2E,6E)-farnesyl diphosphate (mutant S77F, pH 7.5, 25°C) [Guo 2004a]; 0.000073 s-1 for (2E,6E)-farnesyl diphosphate (mutant A76Y, pH 7.5, 25°C) [Guo 2004a]; 0.0033 s-1 for (2E,6E)-farnesyl diphosphate (mutant V37Y, pH 7.5, 25°C) [Guo 2004a]; 0.0035 s-1 for (2E,6E)-farnesyl diphosphate (mutant F52A, pH 7.5, 25°C) [Guo 2004a]; 0.005 s-1 for (2E,6E)-farnesyl diphosphate (wild-type, pH 7.5, 25°C) [Guo 2004a]; 0.0051 s-1 for (2E,6E)-farnesyl diphosphate (mutant F132A, pH 7.5, 25°C) [Guo 2004a]; 0.005 s-1 for (2E,6E)-farnesyl diphosphate (pH 7.5, 25°C) [Kuo 2002a, Kuo 2002b]; 0.005 s-1 for isopentenyl diphosphate (pH 7.5, 25°C) [Kuo 2002b]
Function in Thermotoga maritima: physiological function (the enzyme catalyzes consecutive condensation reactions of farnesyl diphosphate with isopentenyl diphosphate to generate octaprenyl diphosphate, which constitutes the side chain of bacterial ubiquinone or menaquinone) [Guo 2004a]; metabolism (octaprenyl pyrophosphate synthase catalyzes the chain elongation of farnesyl pyrophosphate via consecutive condensation reactions with five molecules of isopentenyl pyrophosphate to generate all-trans C40-octaprenyl pyrophosphate. The polymer forms the side chain of ubiquinone that is involved in electron transport system to produce ATP) [Kuo 2002b]
Variants in Thermotoga maritima: A76Y (main product is C20) [Guo 2004a]; A76Y/S77F (main product is C20) [Guo 2004a]; F132A (product is predominantly C50) [Guo 2004a]; F52A (product is predominatly C40, like in wild-type) [Guo 2004a]; S77F (main product is C20) [Guo 2004a]; V73Y (mutation leads to additional accumulation of C30 intermediate) [Guo 2004a]; A76Y (mutant produces only C20 cores instead of the C40 core of octaprenyl diphosphate) [Guo 2004b]; A76Y/S77F (mutant produces only C20 cores instead of the C40 core of octaprenyl diphosphate. The A76Y/S77F mutant synthesizes a larger amount of C20 than the A76Y mutant) [Guo 2004b]; F132A (steady-state activity 0.0051 per s. Product chain length C45 to C60) [Guo 2004b]; F132A/L128A (steady-state activity 0.0008 per s. Product chain length C55, C60) [Guo 2004b]; F132A/L128A/I123A (steady-state activity 0.00066 per s. Produuct chain length C55 to C75) [Guo 2004b]; F132A/L128A/I123A/D62A (products reach C95, beyond the largest chain length generated by all known trans-prenyltransferases. Steady-state activity 0.00061 per s) [Guo 2004b]
Temperature optimum in Thermotoga maritima: 25-85 °C (the enzyme activity at temperatures ranging from 25°C to 85°C exponentially increases with elevated temperature) [Kuo 2002b]
Thermal stability in Thermotoga maritima: 80 °C (melting temeprature is abve 80°C) [Kuo 2002a]; 80 °C (Tm-value is above 80°C) [Kuo 2002b]
Crystal structure in Thermotoga maritima: wild-type and mutants F52A, V73A, S77F, F132A, to 2.28, 2.80, 2.85, 2.45 and 2.40 A resolution, respectively. OPPs is composed entirely of alpha-helices joined by connecting loops and is arranged with nine core helices around a large central cavity. An elongated hydrophobic tunnel between D and F alpha-helices contains two DDXXD motifs on the top for substrate binding and is occupied at the bottom with two large residues Phe-52 and Phe-132 [Guo 2004a]; mutants A76Y, A76Y/S77F, F132A/L128A, F132A/L128A/I123A, and F132A/L128A/I123A/D62A to 3.1, 2.7, 3.3, 3.35 and 3.4 A resolution, respectively. Like wildtype OPPs, all mutant structures contain 12 alpha-helices, nine of them surrounding a large central cavity and an elongated tunnel-shaped active site cavity surrounded by four alpha-helices In the crystal structure of the A76Y/S77F mutant, F77 is pushed away by Y76, thereby creating more space between those two large amino acids to accommodate the C20 product. A large F132 residue at the bottom of the tunnel-shaped active site serves as the floor and determines the final product chain length. The substitution of F132 with a small Ala, thereby removing the blockade, leads to the synthesis of a C50 product larger than that produced by the wild-type enzyme [Guo 2004b]
Cloning in Thermotoga maritima: expression in Escherichia coli [Kuo 2002b]
Names used in Thermotoga maritima: octaprenyl pyrophosphate synthase [Kuo 2002b]; OPPs [Kuo 2002b]

Protein in Escherichia coli K-12: ispB (P0AD57) [Fujisaki 1986, Kainou 2001, Okada 1997]
Substrates and products in Escherichia coli K-12: (2E,6E)-farnesyl diphosphate + 5 isopentenyl diphosphate -> 5 diphosphate + all-trans-octaprenyl diphosphate [Fujisaki 1986]; no substrate: dimethylallyl diphosphate, geranyl diphosphate [Fujisaki 1986]; residues Tyr-38, Lys-235, and Arg-321 are involved in chain length determination [Kainou 2001]
Activators (+) in Escherichia coli K-12: Triton X-100 (addition of 0.1% and 0.5% Triton X-100 activates the enzyme by 3.9- and 4.7fold, respectively) [Fujisaki 1986]
KM in Escherichia coli K-12: 0.00018 mM for isopentenyl diphosphate (pH 7.5, 30°C) [Fujisaki 1986]; 0.00025 mM for (2E,6E)-farnesyl diphosphate (pH 7.5, 30°C) [Fujisaki 1986]
Function in Escherichia coli K-12: physiological function (the chromosomal ispB disrupted mutant cannot be isolated unless the ispB gene or its homolog is supplied on a plasmid. The chromosomal ispB disruptants that harbor plasmids carrying the ispB homologs from Haemophilus influenzae and Synechocystis sp. strain PCC6803 produce mainly ubiquinone 7 and ubiquinone 9, respectively) [Okada 1997]
Variants in Escherichia coli K-12: A79Y (no activity. Cells harboring wild-type ispB and the A79Y mutant produce mainly ubiquinone-6, although the activity of the enzyme with the A79Y mutation is completely abolished. Although the A79Y mutant is functionally inactive, it can regulate activity upon forming a heterodimer with wild-type IspB, and this dimer formation is important for the determination of the isoprenoid chain length) [Kainou 2001]; F75A (resulting ubiquinone species are almost the same as those produced by the wild-type enzyme) [Kainou 2001]; I32V (resulting ubiquinone species are almost the same as those produced by the wild-type enzyme) [Kainou 2001]; K170A (mutant cannot be isolated, mutant protein does not retain functional activity) [Kainou 2001]; K170G (mutant cannot be isolated, mutant protein does not retain functional activity) [Kainou 2001]; K235L (main product is ubiquinone-8) [Kainou 2001]; L31V (resulting ubiquinone species are almost the same as those produced by the wild-type enzyme) [Kainou 2001]; R321A (normal growth at 30°C, no growth at 43°C, main product is ubiquinone-8) [Kainou 2001]; R321D (normal growth at 30°C, no growth at 43°C) [Kainou 2001]; R321V (products are ubiquinone-6 and ubiquinone-7, slow growth at 43°C) [Kainou 2001]; Y37A (mutant cannot be isolated, mutant protein does not retain functional activity) [Kainou 2001]; Y37A/Y38A (increased production of ubiquinone-6) [Kainou 2001]; Y38A (products are ubiquinone-6 and ubiquinone-7) [Kainou 2001]; Y38A/R321V (products are ubiquinone-5 and ubiquinone-6) [Kainou 2001]; Y61V (resulting ubiquinone species are almost the same as those produced by the wild-type enzyme) [Kainou 2001]
Cloning in Escherichia coli K-12: expression in Escherichia coli and Saccharomyces cerevisiae [Kainou 2001]

Protein in Plasmodium falciparum: PF3D7_0202700 (O96130) [Tonhosolo 2005]
Substrates and products in Plasmodium falciparum: (2E,6E)-farnesyl diphosphate + 5 isopentenyl diphosphate -> 5 diphosphate + all-trans-octaprenyl diphosphate [Tonhosolo 2005]; (2E,6E)-farnesyl diphosphate + 6 isopentenyl diphosphate -> 6 diphosphate + all-trans-nonaprenyl diphosphate [Tonhosolo 2005]; no substrate: geranyl diphosphate, geranylgeranyl diphosphate [Tonhosolo 2005]
Inhibitors (-) in Plasmodium falciparum: nerolidol (competitive, 57% inhibition at 50 nM) [Tonhosolo 2005]
Ki in Plasmodium falciparum: 0.000015 mM for nerolidol (pH 7.5, 30°C) [Tonhosolo 2005]
KM in Plasmodium falciparum: 0.0011 mM for (2E,6E)-farnesyl diphosphate (pH 7.5, 30°C) [Tonhosolo 2005]; 0.0024 mM for isopentenyl diphosphate (pH 7.5, 30°C) [Tonhosolo 2005]
Source tissue in Plasmodium falciparum: schizont [Tonhosolo 2005]; trophozoite [Tonhosolo 2005]
Subunits in Plasmodium falciparum: x * 63000, SDS-PAGE of recombinant enzyme [Tonhosolo 2005]
Molecular weight in Plasmodium falciparum: 63000 Da (x * 63000, SDS-PAGE of recombinant enzyme) [Tonhosolo 2005]
Cloning in Plasmodium falciparum: expression as glutathione-S-transferase fusion protein [Tonhosolo 2005]
Purification in Plasmodium falciparum: partial, from schizont stage parasite [Tonhosolo 2005]
Names used in Plasmodium falciparum: octaprenyl pyrophosphate synthase [Tonhosolo 2005]

References:
[Fujisaki 1986] Fujisaki, S.; Nishino, T.; Katasuki, H. Isoprenoid synthesis in Escherichia coli. Separation and partial purification of four enzymes involved in the synthesis (1986), J. Biochem., 99, 1327-1337.
[Kainou 2001] Kainou, T.; Okada, K.; Suzuki, K.; Nakagawa, T.; Matsuda, H.; Kawamukai, M. Dimer formation of octaprenyl-diphosphate synthase (IspB) is essential for chain length determination of ubiquinone (2001), J. Biol. Chem., 276, 7876-7883.
[Asai 1994] Asai, K.; Fujisaki, S.; Nishimura, Y.; Nishino, T.; Okada, K.; Nakagawa, T.; Kawamukai, M.; Matsuda, H. The identification of Escherichia coli ispB (cel) gene encoding the octaprenyl diphosphate synthase (1994), Biochem. Biophys. Res. Commun., 202, 340-345.
[Okada 1997] Okada, K.; Minehira, M.; Zhu, X.; Suzuki, K.; Nakagawa, T.; Matsuda, H.; Kawamukai, M. The ispB gene encoding octaprenyl diphosphate synthase is essential for growth of Escherichia coli (1997), J. Bacteriol., 179, 3058-3060.
[Guo 2004a] Guo, R.T.; Kuo, C.J.; Chou, C.C.; Ko, T.P.; Shr, H.L.; Liang, P.H.; Wang, A.H. Crystal structure of octaprenyl pyrophosphate synthase from hyperthermophilic Thermotoga maritima and mechanism of product chain length determination (2004), J. Biol. Chem., 279, 4903-4912.
[Choi 2009] Choi, J.-H.; Ryu, Y.-W.; Park, Y.-C.; Seo, J.-H. Synergistic effects of chromosomal ispB deletion and dxs overexpression on coenzyme Q10 production in recombinant Escherichia coli expressing Agrobacterium tumefaciens dps gene (2009), J. Biotechnol., 144, 64-69.
[Lu 2009] Lu, Y.P.; Liu, H.G.; Liang, P.H. Different reaction mechanisms for cis- and trans-prenyltransferases (2009), Biochem. Biophys. Res. Commun., 379, 351-355.
[Tonhosolo 2005] Tonhosolo, R.; D'Alexandri, F.L.; Genta, F.A.; Wunderlich, G.; Gozzo, F.C.; Eberlin, M.N.; Peres, V.J.; Kimura, E.A.; Katzin, A.M. Identification, molecular cloning and functional characterization of an octaprenyl pyrophosphate synthase in intra-erythrocytic stages of Plasmodium falciparum (2005), Biochem. J., 392, 117-126.
[Guo 2004b] Guo, R.-T.; Kuo, C.-J.; Ko, T.-P.; Chou, C.-C.; Liang, P.-H.; Wang, A.H.J. A molecular ruler for chain elongation catalyzed by octaprenyl pyrophosphate synthase and its structure-based engineering to produce unprecedented long chain trans-prenyl products (2004), Biochemistry, 43, 7678-7686.
[Pan 2002] Pan, J.-J.; Kuo, T.-H.; Chen, Y.-K.; Yang, L.-W.; Liang, P.-H. Insight into the activation mechanism of Escherichia coli octaprenyl pyrophosphate synthase derived from pre-steady-state kinetic analysis (2002), Biochim. Biophys. Acta, 1594, 64-73.
[Kuo 2002a] Kuo, T.-H.; Liang, P.-H. Reaction kinetic pathway of the recombinant octaprenyl pyrophosphate synthase from Thermotoga maritima: how is it different from that of the mesophilic enzyme (2002), Biochim. Biophys. Acta, 1599, 125-133.
[Chang 2012] Chang, K.; Chen, S.; Kuo, C.; Chang, C.; Guo, R.; Yang, J.; Liang, P. Roles of amino acids in the Escherichia coli octaprenyl diphosphate synthase active site probed by structure-guided site-directed mutagenesis (2012), Biochemistry, 51, 3412-3419.
[Li 2013] Li, X.; Han, X.; Ko, T.P.; Chen, C.C.; Zhu, Z.; Hua, E.; Guo, R.T.; Huang, C.H. Preliminary X-ray diffraction analysis of octaprenyl pyrophosphate synthase from Escherichia coli (2013), Acta Crystallogr. Sect. F, 69, 328-331.
[Han 2015] Han, X.; Chen, C.C.; Kuo, C.J.; Huang, C.H.; Zheng, Y.; Ko, T.P.; Zhu, Z.; Feng, X.; Wang, K.; Oldfield, E.; Wang, A.H.; Liang, P.H.; Guo, R.T.; Ma, Y. Crystal structures of ligand-bound octaprenyl pyrophosphate synthase from Escherichia coli reveal the catalytic and chain-length determining mechanisms (2015), Proteins, 83, 37-45.
[Kuo 2002b] Kuo, T.; Liang, P. Reaction kinetic pathway of the recombinant octaprenyl pyrophosphate synthase from Thermotoga maritima How is it different from that of the mesophilic enzyme (2002), Biochim. Biophys. Acta, 1599, 125-133 .
[Teng 2016] Teng, K.H.; Hsu, E.T.; Chang, Y.H.; Lin, S.W.; Liang, P.H. Fluorescent farnesyl diphosphate analogue A probe to validate trans-prenyltransferase inhibitors (2016), Biochemistry, 55, 4366-4374 .
[Takahashi 2018] Takahashi, H.; Aihara, Y.; Ogawa, Y.; Murata, Y.; Nakajima, K.I.; Iida, M.; Shirai, M.; Fujisaki, S. Suppression of phenotype of Escherichia coli mutant defective in farnesyl diphosphate synthase by overexpression of gene for octaprenyl diphosphate synthase (2018), Biosci. Biotechnol. Biochem., 82, 1003-1010 .
[Inokoshi 2016] Inokoshi, J.; Nakamura, Y.; Komada, S.; Komatsu, K.; Umeyama, H.; Tomoda, H. Inhibition of bacterial undecaprenyl pyrophosphate synthase by small fungal molecules (2016), J. Antibiot., 69, 798-805 .